Blood vessel development enabled by mir-ntu1 Drer
Organism: Danio rerio
Type: Gene Ontology causal activity model
Gene products: ZDB-MIRNAG-210301-1, dll4, mib1

Activities:
1. activity of ZDB-MIRNAG-210301-1 [PMID 30656567]
   is causally upstream of or within blood vessel development [PMID 30656567]
2. activity of ZDB-MIRNAG-210301-1 [PMID 30656567]
   is causally upstream of or within positive regulation of Notch signaling pathway [PMID 30656567]
3. activity of dll4 [PMID 30656567]
   is causally upstream of or within blood vessel development [PMID 30656567]
4. activity of mib1 [PMID 30656567]
   is causally upstream of or within blood vessel development [PMID 30656567]